# TNC
Organism: Homo sapiens
Protein name: Tenascin

Ligands in cell-cell communication lists:
- VCAN (Versican core protein): listed by Cellinker (via LIANA)